Organism: Arabidopsis thaliana
Category: Metabolite Pathway / Metabolic

Description:
Chlorophyll a degradation is the process in leaf senescence and fruit ripening observable due to its characteristic loss of green colouring. There are two pathways for chlorophyll a degradation. This second pathway, occurring in the chloroplast, is possibly the primary route by which chlorophyll a undergoes degradation in senescing leaves. First, the predicted enzyme pheophytin a synthase (coloured orange in the image) is theorized to dechelate Mg2+ in chlorophyll a to form pheophytin a. Second, pheophytinase catalyzes teh conversion of pheophytin into pheophorbide a and phytol. Third, pheophorbide a oxygenase, localized to the chloroplast membrane (coloured dark green in the image), catalyzes the conversion of pheophorbide into epoxypheophorbide a. Fourth, epoxypheophorbide and water spontaneously converts into red chlorophyll catabolite. Fifth, red chlorophyll catabolite reductase (RCCR) converts red chlorophyll catabolite into primary fluorescent chlorophyll catabolite.

Steps:
1. 3 Hydrogen Ion + Chlorophyll a => Magnesium + pheophytin a; catalyst: pheophytin a synthase (?)
2. Water + pheophytin a => 2 Hydrogen Ion + Phytol + pheophorbide a; catalyst: pheophytinase (PPH); EC 3.1.1.14; in Chloroplast
3. Oxygen + 2 Hydrogen Ion + 2 reduced ferredoxin [iron-sulfur] cluster + pheophorbide a => 2 oxidized ferredoxin [iron-sulfur] cluster + Water + epoxypheophorbide a; catalyst: pheophorbide a oxygenase (ACD1); EC 1.14.15.17; in Chloroplast
4. Water + epoxypheophorbide a => red chlorophyll catabolite; spontaneous; in Chloroplast
5. 2 oxidized ferredoxin [iron-sulfur] cluster + red chlorophyll catabolite => 2 Hydrogen Ion + 2 reduced ferredoxin [iron-sulfur] cluster + primary fluorescent chlorophyll catabolite; catalyst: red chlorophyll catabolite reductase (ACD2); EC 1.3.7.12; in Chloroplast

Linked pathways:
chlorophyll cycle via Chlorophyll a; phytol salavage pathway via Phytol

Proteins:
pheophytinase (PPH, Q9FFZ1); pheophytin a synthase (?, Z0Z000); red chlorophyll catabolite reductase (ACD2, Q8LDU4); pheophorbide a oxygenase (ACD1, Q9FYC2)

Metabolites:
Chlorophyll a; Hydrogen Ion; Magnesium; Oxygen; Phytol; Water; epoxypheophorbide a; oxidized ferredoxin [iron-sulfur] cluster; pheophorbide a; pheophytin a; primary fluorescent chlorophyll catabolite; red chlorophyll catabolite; reduced ferredoxin [iron-sulfur] cluster

References:
PMID 19304936, PMID 17996203, PMID 20537045, PMID 10743659, PMID 9330910, PMID 27862469, PMID 14657372, PMID 14701922, PMID 9094711, PMID 11149948, PMID 19374909

Pathway: Chlorophyll a Degradation II (SMP0012044, PW012905)